Pathway figure: TGFB superfamily signaling: notes from the desert
Paper: TGFβ superfamily signaling: notes from the desert. Richard W. Padgett, et al. Development. ;134(20):3565-3569. PMC2667897, F1
Automatic matches of the figure's words to Homo sapiens gene names (unchecked): EGF, SRC, GRB2, SMURF1, NUP214, SKI, PPM1A, GLI1, GLI2

Caption: TGFβ/Smad superfamily signal strength is regulated and modulated at several different levels, both intrinsically and through cross-talk with other signaling pathways. R-Smads and co-Smads continuously shuttle between cytoplasm and nucleus. Following TGFβ ligand-mediated engagement of the type II/type I receptor complex and R-Smad activation, C-terminally phosphorylated R-Smads are preferentially retained in the nucleus, where they initiate a specific transcription program. Signal termination at the level of receptors results in rapid dephosphorylation of activated R-Smads in the nucleus by the nuclear phosphatase, PPM1A. In addition, cells adapt to their persistent exposure to TGFβ ligands by eliminating activated R-Smads by proteasomal degradation. This adaptive response may be mediated by TGFβ-initiated non-Smad-dependent activation of MAP kinase pathways, which phosphorylate specific tyrosine residues in the Smad linker regions. These phosphorylation events appear to trigger proteasomal degradation and prevent nuclear transport of activated R-Smads, and are turned off by SCP-type phosphatases. Similar mechanisms centered on R-Smad linker regions appear to be utilized by mitogenic and stress stimuli to counterbalance the effects of TGFβ signals. Conversely, MAP kinase-mediated N-terminal phosphorylation of p53 enables its interaction with activated R-Smads, thereby enhancing their cytostatic functions. This pathway may serve as a negative feed-forward loop to counterbalance excessive mitogenic signaling.
